Scheme of rod and cone visual cycle
Highly efficient retinal metabolism in cones. Sadaharu Miyazono, et al. Proc Natl Acad Sci U S A. 2008 Oct 14;105(41):16051-16056. PMC2572916, F5

Scheme of rod and cone visual cycle. (Left) Currently supported visual cycle for rods. After absorption of light, the visual pigment chromophore, 11-cis retinal is isomerized to all-trans reteinal. All-trans retinal is detached from opsin and reduced by RDH8 to all-trans retinol in the presence of a cofactor, NADPH. This retinol is transferred to the RPE where the all-trans form is isomerized to the 11-cis form and is oxidized to 11-cis retinal; 11-cis retinal is transferred back to the OS of a rod to regenerate visual pigment. (Right) Proposed model of visual cycle for cones. A similar pathway of visual cycle is present in cones. However, in cones additional pathway for production of 11-cis retinal is present: 11-cis retinol supplied from Müller cells is converted to 11-cis retinal by the ALOL-coupling reaction without a cofactor, NADP+ (see the text for details).

Automatic matches of the figure's words to Homo sapiens gene names (unchecked): RPE, TNFSF14, KNTC1, RDH8
